Pathway figure: Versatile role of Serpina3c in physiological and pathological processes: a review of recent studies
Paper: The versatile role of Serpina3c in physiological and pathological processes: a review of recent studies. Yang Li, et al. Front Endocrinol (Lausanne). 2023;14:1189007. PMC10242157, F7
Text mining of the figure suggests these Homo sapiens genes: CTNNB1, FOXO1, TLR4, NR4A1, ENO1

Caption: Summary of the protective roles and mechanisms of Serpina3c in pathophysiological processes. Serpina3c inhibits adipose tissue inflammation by inhibiting Cathepsin G, maintaining integrin α5/β1 integrity, activating AKT and inhibiting JNK phosphorylation. Serpina3c can inhibit non-alcoholic fatty liver disease (NAFLD) by inhibiting Wnt/β-catenin signal pathway in hepatocyte, reducing the transcription of Toll-like receptor 4 (TLR4) by Foxo-1, and inhibiting hepatic necroptosis. Seprina3c can bind and inhibit thrombin activity, prevent its cleavage and activation of protease-activated receptor-1 (PAR-1), weaken its downstream ERK and JNK phosphorylation, and inhibit the excessive proliferation of vascular smooth muscle cells (VSMCs), thus inhibiting atherosclerosis. Serpina3c can bind to nuclear receptor subfamily 4 group A member 1 (Nr4a1) in the mice cardiac fibroblasts nuclei and promote its acetylation, inhibits the transcription of enolase 1 (ENO1) and suppresses the excessive activation of glycolysis, thus alleviating cardiac fibrosis after myocardial infarction. (Created with BioRender.com).
